Mitochondrial necrosis pathway
Fundamental Mechanisms of Regulated Cell Death and Implications for Heart Disease. Dominic P. Del Re, et al. Physiol Rev. 2019 Oct 1;99(4):1765-1817. PMC6890986, F4

Mitochondrial necrosis pathway. The mitochondrial necrosis pathway can be triggered by diverse stimuli including loss of nutrient/survival factors, increase in intracellular calcium (Ca2+), reactive oxygen species (ROS), ischemia, and ischemia/reperfusion. The central event in the execution of this pathway is opening of the mitochondrial permeability transition pore (mPTP) in the inner mitochondrial membrane (IMM). Ischemia deprives the myocardium of oxygen (O2), resulting in anaerobic metabolism and intracellular acidosis. In response, the cell pumps out the excess proton (H+) and accumulates sodium (Na+) by reverse operation of the Na+/H+ ion exchanger (NHE). The excess Na+ is, in turn, pumped out by the Na+/Ca2+ exchanger (NCX), which leads to an increase in intracellular Ca2+. Further increases in Ca2+ levels result from Ca2+-induced Ca2+ release from the endo/sarcoplasmic reticulum (ER/SR), resulting in intracellular Ca2+ overload. Increased concentrations of Ca2+ in the mitochondrial matrix promote mPTP opening during reperfusion which neutralizes intracellular acidosis and stimulates ROS production. The pro-cell death protein BCL-2-associated X protein (BAX) also sensitizes Ca2+-induced mPTP opening and necrosis. The consequences of mPTP opening are 1) loss of the H+ gradient across the IMM (mitochondrial membrane potential, Δψm), which leads to cessation of ATP synthesis, and 2) influx of water into the hyperosmolar mitochondrial matrix leading to mitochondrial swelling and eventual rupture of the outer mitochondrial membrane (OMM).
